Determination of WWOX Function in Modulating Cellular Pathways Activated by AP-2A and AP-2G Transcription Factors in Bladder Cancer
Determination of WWOX Function in Modulating Cellular Pathways Activated by AP-2α and AP-2γ Transcription Factors in Bladder Cancer. Damian Kołat, et al. Cells. 2022 May;11(9):1382. PMC9106060, F4

Example differences and similarities in the Rap1 signaling pathway between (A) ‘alpha’ and (B) ‘gamma’ comparisons. Differences are marked in green while similarities in pink.

Automatic matches of the figure's words to Homo sapiens gene names (unchecked): LAT, DAO, CRK, OAP, C3, FAS, OTP, GIP, RALGDS, PRD, RAD1, PKD1, RHO, CDC42, CAD
Automatic matches of the figure's words to Mus musculus gene names (unchecked): ras, Os, Pt, Lat, pl, ac, Dao, Crk, st, C3, Fas, Otp, Gip, Ralgds, Rad1, Tim, Pkd1, Rho, Cdc42, Wc, Par3, Cad
